# APOA1
Type: protein
Organism: Homo sapiens
Identifier: P02647
Protein name: Apolipoprotein A-I

Targets:
APOA1 up-regulates HDL_assembly (phenotype) (indirect). PMID 23077142
APOA1 up-regulates the activity of JAK2 (indirect). PMID 14668333
APOA1 up-regulates cholesterol (small molecule). PMID 20642861
APOA1 stabilizes ABCA1 by binding. PMID 12869555
APOA1 up-regulates the activity of LCAT by binding. PMID 19860440
APOA1 up-regulates the activity of APOE by relocalization. PMID 20642861